Level of organisation: Population
Component: process population growth rate (PCO:0000008), object population of organisms (PCO:0000001), action decreased
Upstream events: Increased Mortality; Acetylcholinesterase (AchE) Inhibition; Reduction, Cumulative fecundity and spawning; Reduced, Reproductive Success; Increase, predation; Decreased, Reproductive Success; Reduction fo Pigmentation pattern; Altered, Visual function; Impaired coordination and movement; Decreased, Viable Offspring; Reduced, Swimming performance; Decrease, Fecundity; Decrease, Fecundity (F3); Increased, Male Biased Sex Ratio; decreased, Fertility; Decrease, Reproduction; Decrease, Photosynthesis; Decreased spermatogenesis; Decrease, Growth
Taxa (evidence): all species (high)
Life stages: All life stages
Sex: Unspecific

Name: Decrease, Population growth rate
Key event 360, AOP-Wiki

Part of:
- Acetylcholinesterase inhibition leading to acute mortality (AOP 16, as adverse outcome)
- Androgen receptor agonism leading to reproductive dysfunction (in repeat-spawning fish) (AOP 23, as adverse outcome)
- Aromatase inhibition leading to reproductive dysfunction (AOP 25, as adverse outcome)
- Estrogen receptor agonism leading to reproductive dysfunction (AOP 29, as adverse outcome)
- Estrogen receptor antagonism leading to reproductive dysfunction (AOP 30, as adverse outcome)
- Cyclooxygenase inhibition leading to reproductive dysfunction (AOP 63, as adverse outcome)
- 5-hydroxytryptamine transporter (5-HTT; SERT) inhibition leading to population decline (AOP 97, as adverse outcome)
- Cyclooxygenase inhibition leading to reproductive dysfunction via inhibition of female spawning behavior (AOP 100, as adverse outcome)
- Cyclooxygenase inhibition leading to reproductive dysfunction via inhibition of pheromone release (AOP 101, as adverse outcome)
- Cyclooxygenase inhibition leading to reproductive dysfunction via interference with meiotic prophase I /metaphase I transition (AOP 102, as adverse outcome)
- Cyclooxygenase inhibition leading to reproductive dysfunction via interference with spindle assembly checkpoint (AOP 103, as adverse outcome)
- Prolyl hydroxylase inhibition leading to reproductive dysfunction via increased HIF1 heterodimer formation (AOP 122, as adverse outcome)
- Unknown MIE leading to reproductive dysfunction via increased HIF-1alpha transcription (AOP 123, as adverse outcome)
- Organic anion transporter (OAT1) inhibition leading to renal failure and mortality (AOP 138, as adverse outcome)
- Deiodinase 2 inhibition leading to increased mortality via reduced posterior swim bladder inflation (AOP 155, as adverse outcome)
- Deiodinase 2 inhibition leading to increased mortality via reduced anterior swim bladder inflation (AOP 156, as adverse outcome)
- Deiodinase 1 inhibition leading to increased mortality via reduced posterior swim bladder inflation (AOP 157, as adverse outcome)
- Deiodinase 1 inhibition leading to increased mortality via reduced anterior swim bladder inflation (AOP 158, as adverse outcome)
- Thyroperoxidase inhibition leading to increased mortality via reduced anterior swim bladder inflation (AOP 159, as adverse outcome)
- Cyclooxygenase 1 (COX1) inhibition leading to renal failure and mortality (AOP 177, as adverse outcome)
- 5-hydroxytryptamine transporter inhibition leading to decreased reproductive success and population decline (AOP 203, as adverse outcome)
- Deposition of energy leading to population decline via DNA strand breaks and follicular atresia (AOP 216, as adverse outcome)
- Inhibition of CYP7B activity leads to decreased reproductive success via decreased locomotor activity (AOP 218, as adverse outcome)
- Inhibition of CYP7B activity leads to decreased reproductive success via decreased sexual behavior (AOP 219, as adverse outcome)
- Deposition of energy leading to population decline via DNA strand breaks and oocyte apoptosis (AOP 238, as adverse outcome)
- Inhibition of 5α-reductase leading to decreased population growth rate via impaired fecundity in female fish (AOP 289, as adverse outcome)
- Inhibition of tyrosinase leads to decreased population in fish (AOP 292, as adverse outcome)
- Inhibition of retinaldehyde dehydrogenase leads to population decline (AOP 297, as adverse outcome)
- Deposition of energy leading to population decline via DNA oxidation and follicular atresia (AOP 299, as adverse outcome)
- Embryonic Activation of the AHR leading to Reproductive failure, via epigenetic down-regulation of GnRHR (AOP 310, as adverse outcome)
- Deposition of energy leading to population decline via DNA oxidation and oocyte apoptosis (AOP 311, as adverse outcome)
- Acetylcholinesterase Inhibition leading to Acute Mortality via Impaired Coordination & Movement​ (AOP 312, as adverse outcome)
- PPARalpha Agonism Leading to Decreased Viable Offspring via Decreased 11-Ketotestosterone (AOP 323, as adverse outcome)
- Glucocorticoid Receptor Agonism Leading to Impaired Fin Regeneration (AOP 334, as adverse outcome)
- DNA methyltransferase inhibition leading to population decline (1) (AOP 336, as adverse outcome)
- DNA methyltransferase inhibition leading to population decline (2) (AOP 337, as adverse outcome)
- DNA methyltransferase inhibition leading to population decline (3) (AOP 338, as adverse outcome)
- DNA methyltransferase inhibition leading to population decline (4) (AOP 339, as adverse outcome)
- DNA methyltransferase inhibition leading to transgenerational effects (1) (AOP 340, as adverse outcome)
- DNA methyltransferase inhibition leading to transgenerational effects (2) (AOP 341, as adverse outcome)
- Aromatase inhibition leads to male-biased sex ratio via impacts on gonad differentiation (AOP 346, as adverse outcome)
- Inhibition of 11β-Hydroxysteroid Dehydrogenase leading to decreased population trajectory (AOP 348, as adverse outcome)
- Inhibition of 11β-hydroxylase leading to decresed population trajectory (AOP 349, as adverse outcome)
- Thyroperoxidase inhibition leading to altered visual function via altered retinal layer structure (AOP 363, as adverse outcome)
- Thyroperoxidase inhibition leading to altered visual function via decreased eye size (AOP 364, as adverse outcome)
- Thyroperoxidase inhibition leading to altered visual function via altered photoreceptor patterning (AOP 365, as adverse outcome)
- Androgen receptor agonism leading to male-biased sex ratio (AOP 376, as adverse outcome)
- Deposition of ionizing energy leading to population decline via inhibition of photosynthesis (AOP 386, as adverse outcome)
- Deposition of ionising energy leading to population decline via mitochondrial dysfunction (AOP 387, as adverse outcome)
- Deposition of ionising energy  leading to population decline via programmed cell death (AOP 388, as adverse outcome)
- Oxygen-evolving complex damage leading to population decline via inhibition of photosynthesis (AOP 389, as adverse outcome)
- Inhibition of Fyna leading to increased mortality via decreased eye size (Microphthalmos) (AOP 399, as adverse outcome)
- GSK3beta inactivation leading to increased mortality via defects in developing inner ear (AOP 410, as adverse outcome)
- Ionizing radiation leads to reduced reproduction in Eisenia fetida via reduced spermatogenesis and cocoon hatchability (AOP 444, as adverse outcome)
- Estrogen receptor agonism leading to reduced survival and population growth due to renal failure (AOP 536, as key event)
- Oxidative Stress in the Fish Ovary Leads to Reproductive Impairment via Reduced Vitellogenin Production (AOP 540, as adverse outcome)
- DBDPE-induced inhibition of mitochondrial complex Ⅰ leading to population decline via neurotoxicity and metabotoxicity. (AOP 564, as adverse outcome)
- Binding to plastoquinone B site leading to decreased population growth rate via photosystem II inhibition (AOP 567, as adverse outcome)
- DBDPE-induced DNA strand breaks and LDH activity inhibition leading to population growth rate decline via energy metabolism disrupt and apoptosis (AOP 592, as adverse outcome)
- Thyroid Peroxidase Inhibition Leading to Reduced, Swimming Performance via Hypomyelination (AOP 605, as adverse outcome)
- Thyroid Hormone Excess Leading to Reduced, Swimming Performance via Hypomyelination (AOP 608, as key event)

How it works:
A population can be defined as a group of interbreeding organisms, all of the same species, occupying a specific space during a specific time (Vandermeer and Goldberg 2003, Gotelli 2008). As the population is the biological level of organization that is often the focus of ecological risk assessments, population growth rate (and hence population size over time) is important to consider within the context of applied conservation practices.
If N is the size of the population and t is time, then the population growth rate (dN/dt) is proportional to the instantaneous rate of increase, r, which measures the per capita rate of population increase over a short time interval. Therefore, r, is a difference between the instantaneous birth rate (number of births per individual per unit of time; b) and the instantaneous death rate (number of deaths per individual per unit of time; d) [Equation 1]. Because r is an instantaneous rate, its units can be changed via division. For example, as there are 24 hours in a day, an r of 24 individuals/(individual x day) is equal to an r of 1 individual/(individual/hour) (Caswell 2001, Vandermeer and Goldberg 2003, Gotelli 2008, Murray and Sandercock 2020).
Equation 1: r = b - d
This key event refers to scenarios where r < 0 (instantaneous death rate exceeds instantaneous birth rate).
Examining r in the context of population growth rate:
● A population will decrease to extinction when the instantaneous death rate exceeds the instantaneous birth rate (r < 0).
● The smaller the value of r below 1, the faster the population will decrease to zero.
● A population will increase when resources are available and the instantaneous birth rate exceeds the instantaneous death rate (r > 0)
● The larger the value that r exceeds 1, the faster the population can increase over time
● A population will neither increase or decrease when the population growth rate equals 0 (either due to N = 0, or if the per capita birth and death rates are exactly balanced). For example, the per capita birth and death rates could become exactly balanced due to density dependence and/or to the effect of a stressor that reduces survival and/or reproduction (Caswell 2001, Vandermeer and Goldberg 2003, Gotelli 2008, Murray and Sandercock 2020).
Effects incurred on a population from a chemical or non-chemical stressor could have an impact directly upon birth rate (reproduction) and/or death rate (survival), thereby causing a decline in population growth rate.
● Example of direct effect on r: Exposure to 17b-trenbolone reduced reproduction (i.e., reduced b) in the fathead minnow over 21 days at water concentrations ranging from 0.0015 to about 41 mg/L (Ankley et al. 2001; Miller and Ankley 2004).
Alternatively, a stressor could indirectly impact survival and/or reproduction.
● Example of indirect effect on r: Exposure of non-sexually differentiated early life stage fathead minnow to the fungicide prochloraz has been shown to produce male-biased sex ratios based on gonad differentiation, and resulted in projected change in population growth rate (decrease in reproduction due to a decrease in females and thus recruitment) using a population model. (Holbech et al., 2012; Miller et al. 2022)
Density dependence can be an important consideration:
● The effect of density dependence depends upon the quantity of resources present within a landscape. A change in available resources could increase or decrease the effect of density dependence and therefore cause a change in population growth rate via indirectly impacting survival and/or reproduction.
● This concept could be thought of in terms of community level interactions whereby one species is not impacted but a competitor species is impacted by a chemical stressor resulting in a greater availability of resources for the unimpacted species. In this scenario, the impacted species would experience a decline in population growth rate. The unimpacted species would experience an increase in population growth rate (due to a smaller density dependent effect upon population growth rate for that species).
Closed versus open systems:
● The above discussion relates to closed systems (there is no movement of individuals between population sites) and thus a declining population growth rate cannot be augmented by immigration.
● When individuals depart (emigrate out of a population) the loss will diminish population growth rate.
Population growth rate applies to all organisms, both sexes, and all life stages.

How it is measured or detected:
Population growth rate (instantaneous growth rate) can be measured by sampling a population over an interval of time (i.e. from time t = 0 to time t = 1). The interval of time should be selected to correspond to the life history of the species of interest (i.e. will be different for rapidly growing versus slow growing populations). The population growth rate, r, can be determined by taking the difference (subtracting) between the initial population size, Nt=0 (population size at time t=0), and the population size at the end of the interval, Nt=1 (population size at time t = 1), and then subsequently dividing by the initial population size.
Equation 2: r = (Nt=1 - Nt=0) / Nt=0
The diversity of forms, sizes, and life histories among species has led to the development of a vast number of field techniques for estimation of population size and thus population growth over time (Bookhout 1994, McComb et al. 2021).
● For stationary species an observational strategy may involve dividing a habitat into units. After setting up the units, samples are performed throughout the habitat at a select number of units (determined using a statistical sampling design) over a time interval (at time t = 0 and again at time t = 1), and the total number of organisms within each unit are counted. The numbers recorded are assumed to be representative for the habitat overall, and can be used to estimate the population growth rate within the entire habitat over the time interval.
● For species that are mobile throughout a large range, a strategy such as using a mark-recapture method may be employed (i.e. tags, bands, transmitters) to determine a count over a time interval (at time = 0 and again at time =1).
Population growth rate can also be estimated using mathematical model constructs (for example, ranging from simple differential equations to complex age or stage structured matrix projection models and individual based modeling approaches), and may assume a linear or nonlinear population increase over time (Caswell 2001, Vandermeer and Goldberg 2003, Gotelli 2008, Murray and Sandercock 2020). The AOP framework can be used to support the translation of pathway-specific mechanistic data into responses relevant to population models and output from the population models, such as changing (declining) population growth rate, can be used to assess and manage risks of chemicals (Kramer et al. 2011). As such, this translational capability can increase the capacity and efficiency of safety assessments both for single chemicals and chemical mixtures (Kramer et al. 2011).
Some examples of modeling constructs used to investigate population growth rate:
● A modeling construct could be based upon laboratory toxicity tests to determine effect(s) that are then linked to the population model and used to estimate decline in population growth rate. Miller et al. (2007) used concentration–response data from short term reproductive assays with fathead minnow (Pimephales promelas) exposed to endocrine disrupting chemicals in combination with a population model to examine projected alterations in population growth rate.
● A model construct could be based upon a combination of effects-based monitoring at field sites (informed by an AOP) and a population model. Miller et al. (2015) applied a population model informed by an AOP to project declines in population growth rate for white suckers (Catostomus commersoni) using observed changes in sex steroid synthesis in fish exposed to a complex pulp and paper mill effluent in Jackfish Bay, Ontario, Canada. Furthermore, a model construct could be comprised of a series of quantitative models using KERs that culminates in the estimation of change (decline) in population growth rate.
● A quantitative adverse outcome pathway (qAOP) has been defined as a mathematical construct that models the dose–response or response–response relationships of all KERs described in an AOP (Conolly et al. 2017, Perkins et al. 2019). Conolly et al. (2017) developed a qAOP using data generated with the aromatase inhibitor fadrozole as a stressor and then used it to predict potential population‐level impacts (including decline in population growth rate). The qAOP modeled aromatase inhibition (the molecular initiating event) leading to reproductive dysfunction in fathead minnow (Pimephales promelas) using 3 computational models: a hypothalamus–pituitary–gonadal axis model (based on ordinary differential equations) of aromatase inhibition leading to decreased vitellogenin production (Cheng et al. 2016), a stochastic model of oocyte growth dynamics relating vitellogenin levels to clutch size and spawning intervals (Watanabe et al. 2016), and a population model (Miller et al. 2007).
● Dynamic energy budget (DEB) models offer a methodology that reverse engineers stressor effects on growth, reproduction, and/or survival into modular characterizations related to the acquisition and processing of energy resources (Nisbet et al. 2000, Nisbet et al. 2011). Murphy et al. (2018) developed a conceptual model to link DEB and AOP models by interpreting AOP key events as measures of damage-inducing processes affecting DEB variables and rates.
● Endogenous Lifecycle Models (ELMs), capture the endogenous lifecycle processes of growth, development, survival, and reproduction and integrate these to estimate and predict expected fitness (Etterson and Ankley, 2021). AOPs can be used to inform ELMs of effects of chemical stressors on the vital rates that determine fitness, and to decide what hierarchical models of endogenous systems should be included within an ELM (Etterson and Ankley, 2021).

Taxonomic applicability:
Consideration of population size and changes in population size over time is potentially relevant to all living organisms.

References:
- Ankley GT, Jensen KM, Makynen EA, Kahl MD, Korte JJ, Hornung MW, Henry TR, Denny JS, Leino RL, Wilson VS, Cardon MD, Hartig PC, Gray LE. 2003. Effects of the androgenic growth promoter 17b-trenbolone on fecundity and reproductive endocrinology of the fathead minnow. Environ. Toxicol. Chem. 22: 1350–1360.
- Bookhout TA. 1994. Research and management techniques for wildlife and habitats. The Wildlife Society, Bethesda, Maryland. 740 pp.
- Caswell H. 2001. Matrix Population Models. Sinauer Associates, Inc., Sunderland, MA, USA
- Cheng WY, Zhang Q, Schroeder A, Villeneuve DL, Ankley GT, Conolly R. 2016. Computational modeling of plasma vitellogenin alterations in response to aromatase inhibition in fathead minnows. Toxicol Sci 154: 78–89.
- Conolly RB, Ankley GT, Cheng W-Y, Mayo ML, Miller DH, Perkins EJ, Villeneuve DL, Watanabe KH. 2017. Quantitative adverse outcome pathways and their application to predictive toxicology. Environ. Sci. Technol. 51: 4661-4672.
- Etterson MA, Ankley GT. 2021. Endogenous Lifecycle Models for Chemical Risk Assessment. Environ. Sci. Technol. 55: 15596-15608.
- Gotelli NJ, 2008. A Primer of Ecology. Sinauer Associates, Inc., Sunderland, MA, USA.
- Holbech H, Kinnberg KL, Brande-Lavridsen N, Bjerregaard P, Petersen GI, Norrgren L, Orn S, Braunbeck T, Baumann L, Bomke C, Dorgerloh M, Bruns E, Ruehl-Fehlert C, Green JW, Springer TA, Gourmelon A. 2012 Comparison of zebrafish (Danio rerio) and fathead minnow (Pimephales promelas) as test species in the Fish Sexual Development Test (FSDT). Comp. Biochem. Physiol. C Toxicol. Pharmacol. 155: 407–415.
- Kramer VJ, Etterson MA, Hecker M, Murphy CA, Roesijadi G, Spade DJ, Stromberg JA, Wang M, Ankley GT. 2011. Adverse outcome pathways and risk assessment: Bridging to population level effects. Environ. Toxicol. Chem. 30, 64-76.
- McComb B, Zuckerberg B, Vesely D, Jordan C. 2021. Monitoring Animal Populations and their Habitats: A Practitioner's Guide. Pressbooks, Oregon State University, Corvallis, OR Version 1.13, 296 pp.
- Miller DH, Villeneuve DL, Santana Rodriguez KJ, Ankley GT. 2022. A multidimensional matrix model for predicting the effect of male biased sex ratios on fish populations. Environmental Toxicology and Chemistry 41(4): 1066-1077.
- Miller DH, Tietge JE, McMaster ME, Munkittrick KR, Xia X, Griesmer DA, Ankley GT. 2015. Linking mechanistic toxicology to population models in forecasting recovery from chemical stress: A case study from Jackfish Bay, Ontario, Canada. Environmental Toxicology and Chemistry 34(7): 1623-1633.
- Miller DH, Jensen KM, Villeneuve DE, Kahl MD, Makynen EA, Durhan EJ, Ankley GT. 2007. Linkage of biochemical responses to population-level effects: A case study with vitellogenin in the fathead minnow (Pimephales promelas). Environ Toxicol Chem 26: 521–527.
- Miller DH, Ankley GT. 2004. Modeling impacts on populations: Fathead minnow (Pimephales promelas) exposure to the endocrine disruptor 17b-trenbolone as a case study. Ecotox Environ Saf 59: 1–9.
- Murphy CA, Nisbet RM, Antczak P, Garcia-Reyero N, Gergs A, Lika K, Mathews T, Muller EB, Nacci D, Peace A, Remien CH, Schultz IR, Stevenson LM, Watanabe KH. 2018. Incorporating suborganismal processes into dynamic energy budget models for ecological risk assessment. Integrated Environmental Assessment and Management 14(5): 615–624.
- Murray DL, Sandercock BK (editors). 2020. Population ecology in practice. Wiley-Blackwell, Oxford UK, 448 pp.
- Nisbet RM, Jusup M, Klanjscek T, Pecquerie L. 2011. Integrating dynamic energy budget (DEB) theory with traditional bioenergetic models. The Journal of Experimental Biology 215: 892-902.
- Nisbet RM, Muller EB, Lika K, Kooijman SALM. 2000. From molecules to ecosystems through dynamic energy budgets. J Anim Ecol 69: 913–926.
- Perkins EJ, Ashauer R, Burgoon L, Conolly R, Landesmann B,, Mackay C, Murphy CA, Pollesch N, Wheeler JR, Zupanic A, Scholzk S. 2019. Building and applying quantitative adverse outcome pathway models for chemical hazard and risk assessment. Environmental Toxicology and Chemistry 38(9): 1850–1865.
- Vandermeer JH, Goldberg DE. 2003. Population ecology: first principles. Princeton University Press, Princeton NJ, 304 pp.
- Villeneuve DL, Crump D, Garcia-Reyero N, Hecker M, Hutchinson TH, LaLone CA, Landesmann B, Lattieri T, Munn S, Nepelska M, Ottinger MA, Vergauwen L, Whelan M. Adverse outcome pathway (AOP) development 1: Strategies and principles. Toxicol Sci. 2014: 142:312–320
- Watanabe KH, Mayo M, Jensen KM, Villeneuve DL, Ankley GT, Perkins EJ. 2016. Predicting fecundity of fathead minnows (Pimephales promelas) exposed to endocrine‐disrupting chemicals using a MATLAB(R)‐based model of oocyte growth dynamics. PLoS One 11: e0146594.